Organism: Arabidopsis thaliana
Source: PlantGSEA

Genes (14):
AP2, HSD3, MIR172a, MIR172b, MIR172c, MIR172e, NHL8, RAP2.7, rps15ae, SMZ, SNZ, SWEET2, TOE2, TOE3

Set: BREAKFIELD_PREDICTED_ATH-MIR172C
Predicted targets of ath-miR172c according to Breakfield et al., Genome Research 2011.
Collection: other
